MNXR180601: D-glucose 1-phosphate transport via hexose-phosphate translocator (into chloroplast)

Reaction: alpha-D-glucose 1-phosphate [side 1] + phosphate [side 2] = alpha-D-glucose 1-phosphate [side 2] + phosphate [side 1]
Mass and charge balanced. Transport between compartments.

The same reaction in each source database:
- ModelSEED rxn34217 (D-glucose 1-phosphate transport via hexose-phosphate translocator (into chloroplast); D-glucose 1-phosphate transport via hexose-phosphate translocator; R_G1P(pi)thi): Phosphate [inside] + Glucose-1-phosphate [outside] = Phosphate [outside] + Glucose-1-phosphate [inside]
